Candidate Homo sapiens genes, from OCR of the figure and alias matching: TRPV1, TRPV4, RHOA

Caption: A brief diagram of the proposed therapeutic effect of the LiESWT in improving detrusor hyperactivity via TRPV channels and the cellular signaling pathway involved in regulating intracellular Ca2+ oscillation in a rat model of OHD-induced DHIC. The OVX-treated rat model was used to mimic the physiological conditions of OHD or the postmenopausal state to induce detrusor hyperactivity symptoms. LiESWT (0.12 mJ/mm2, 300 impulses, 3 Hz) was applied to the lower abdomen of the OHD-induced DHIC rats. Accordingly, the OVX rats had exacerbated pathological damage in the bladder and worse bladder contractile responses, while the LiESWT ameliorated OVX-induced detrusor hyperactivity and improved the bladder contractile function. Additionally, the neurogenesis effect of the LiESWT increased the levels of neurogenesis (NF, NeuN, and GFAP), muscarinic receptors (M2 and M3), purinergic receptor (P2X7), TRPV channels (TRPV1 and TRPV4), ER stress proteins (CHOP, GRP78, and caspase 12), ER-related Ca2+ channels/receptors (RyR, IP3R, and SERCA), and Ano1 that were involved in regulating intracellular Ca2+ oscillation. Meanwhile, the LiESWT treatment significantly enhanced the signaling-pathway-related proteins, including Gq/11, Gq/12, Gq/13, RhoA, and RhoK, in the bladder involved in the activation of ER-related Ca2+ channels/receptors. Therefore, the OVX rats had worse bladder contractile responses that caused bladder contractile deficiency in a rat model of OHD-induced DHIC, while the LiESWT reduced the detrusor hyperactivity and ameliorated the bladder contractile function. The above findings imply that the OHD status after 12 months of OVX resulted in neuronal degeneration and decreased activation of the TRPV1 and TRPV4 channels in a rat model of OHD-induced DHIC. Ach, acetylcholine; DHIC, detrusor hyperactivity with impaired contractility; ER, endoplasmic reticulum; IP3, inositol trisphosphate; IP3R, inositol trisphosphate receptor; LiESWT, low-intensity extracorporeal shock wave therapy; M2/M3, muscarinic receptors; OHD, ovary hormone deficiency; P2X7, purinergic receptor; PKG, protein kinase G; RhoA, ras homolog family member A; RhoK, Rho-associated protein kinase; RyR, ryanodine receptor; SERCA, sarcoplasmic/endoplasmic reticulum Ca-ATPase; TRPV, transient receptor potential vanilloid
Paper: Low-Intensity Extracorporeal Shock Wave Therapy Ameliorates Detrusor Hyperactivity with Impaired Contractility via Transient Potential Vanilloid Channels: A Rat Model for Ovarian Hormone Deficiency. Kuang-Shun Chueh, et al. Int J Mol Sci. 2024 May;25(9). PMC11084446, F8
Pathway figure: Brief diagram of the proposed therapeutic effect of the LiESWT in improving detrusor hyperactivity via TRPV channels and the cellular signaling pathway involved in regulating intracellular Ca2+ oscillation in a rat model of OHD-induced DHIC
